Organism: multiple species (generic pathway) (part 2 of 2)

Steps (the source gives no order; links and order are inferred where one step's product is used by another), forming a cycle whose starting point here is arbitrary, 378 in all:

Step 301. Transport
Equation: IEX1 (RNA) -> IEX1 (RNA)
Followed by: step 302

Step 302. Translation
Product: IEX1
Template: IEX1 (RNA)
Where:
  IEX1: any of IER3

Step 303. Transcription
Product: TACR1 (RNA)
Template: TACR1 (DNA)
Regulated by: NFKB1/RELA heterodimer {active} | AP1 (FOS+JUN)
Where:
  TACR1 (DNA): genes of PANTHER subfamilies PTHR46925:SF4
  NFKB1/RELA heterodimer {active} = complex of RELA (p65), NFKB1 (p50)
  AP1 (FOS+JUN) = complex of JUN {active}, FOS {active}
  JUN: any of JUN
  FOS: any of FOS
Followed by: step 304

Step 304. Transport
Equation: TACR1 (RNA) -> TACR1 (RNA)

Step 305. Transcription
Product: TAC1 (RNA)
Template: TAC1 (DNA)
Regulated by: NFKB1/RELA heterodimer {active} | AP1 (FOS+JUN)
Where:
  TAC1 (DNA): genes of PANTHER subfamilies PTHR11250:SF3
Followed by: step 306

Step 306. Transport
Equation: TAC1 (RNA) -> TAC1 (RNA)

Step 307. Transcription
Product: CXCL2 (RNA)
Template: CXCL2 (DNA)
Regulated by: NFKB1/RELA heterodimer {active} | AP1 (FOS+JUN)
Where:
  CXCL2 (DNA): genes of PANTHER subfamilies PTHR12015:SF206
Followed by: step 308

Step 308. Transport
Equation: CXCL2 (RNA) -> CXCL2 (RNA)

Step 309. State transition
Equation: FOS -> s1792

Step 310. Transcription
Product: CCND1 (RNA)
Template: CCND1 (DNA)
Inhibitors (-): ICER {active}
Regulated by: PAK1 {active} | CREB1 {active} | beta-catenin/TCF-4
Where:
  CCND1 (DNA): genes of PANTHER subfamilies PTHR10177:SF67
  PAK1: any of PAK1
  ICER: any of CREM
  CREB1: any of CREB1
  beta-catenin/TCF-4 = complex of TCF7L2 {active}, beta-catenin
  TCF7L2: any of TCF4
  beta-catenin: any of CTNNB1
Followed by: step 311

Step 311. Transport
Equation: CCND1 (RNA) -> CCND1 (RNA)
Followed by: Cell growth and proliferation

Step 312. Transcription
Product: VMAT2 (RNA)
Template: VMAT2 (DNA)
Regulated by: CREB1 {active} | SP1 {active}
Where:
  VMAT2 (DNA): genes of PANTHER subfamilies PTHR23506:SF30
  SP1: any of SP1
Followed by: step 313

Step 313. Transport
Equation: VMAT2 (RNA) -> VMAT2 (RNA)
Followed by: step 314

Step 314. Translation
Product: VMAT2
Template: VMAT2 (RNA)
Where:
  VMAT2: any of SLC18A2
Followed by: Gastric mucosa differentiation

Step 315. Transcription
Product: CHGA (RNA)
Template: CHGA (DNA)
Regulated by: EGR1 {active} | CREB1 {active} | SP1 {active}
Where:
  CHGA (DNA): genes of PANTHER subfamilies PTHR10583:SF1
  EGR1: any of EGR1
Followed by: step 316

Step 316. Transport
Equation: CHGA (RNA) -> CHGA (RNA)
Followed by: Gastric mucosa differentiation

Step 317. State transition
Equation: IP3R {active} -> IP3R
Catalysed by: PKA-Calpha/beta/gamma
Where:
  IP3R: any of ITPR1
  PKA-Calpha/beta/gamma: any of PRKACB, PRKACA, PRKACG
Followed by: step 318

Step 318. State transition
Equation: IP3R -> IP3R {active}
Catalysed by: IP3
Positive regulators: Glucose
Followed by: step 319, step 317

Step 319. Transport
Equation: Ca2+ -> Ca2+
Catalysed by: RYR1/2/3 {active} | IP3R {active}
Where:
  RYR1/2/3: any of RYR2, RYR3, RYR1

Step 320. State transition
Equation: RHEB-GTP -> RHEB-GDP
Where:
  RHEB-GTP: any of RHEB
  RHEB-GDP: any of RHEB
Followed by: step 321

Step 321. State transition
Equation: RHEB-GDP -> RHEB-GTP
Catalysed by: GEF
Followed by: step 320, step 322

Step 322. State transition
Equation: mTORC1 complex -> mTORC1 complex {active}
Catalysed by: RHEB-GTP
Where:
  mTORC1 complex = complex of mTOR, RPTOR, mLST8
  mTORC1 complex {active} = complex of mTOR {active}, RPTOR {active}, mLST8
Followed by: step 327, step 324, step 329

Step 323. State transition
Equation: mTORC1 complex -> mTORC1 complex {active}
Inhibitors (-): Rapamycin
Followed by: step 327, step 324, step 329

Step 324. State transition
Equation: PRAS40 -> PRAS40
Catalysed by: mTORC1 complex {active} | AKT1-PIP3 {form 1} | mTORC2 complex {active}
Where:
  PRAS40: any of AKT1S1
  AKT1-PIP3 {form 1} = complex of PI3,4,5-P3, AKT1 {active}
  AKT1: any of AKT1
  mTORC2 complex {active} = complex of mTOR {active}, RICTOR, mLST8, MAPKAP1
Followed by: step 325

Step 325. State transition
Equation: PRAS40 -> PRAS40
Followed by: step 326, step 324

Step 326. State transition
Equation: mTORC1 complex -> mTORC1 complex {active}
Inhibitors (-): PRAS40
Followed by: step 327, step 324, step 329

Step 327. State transition
Equation: p70S6K1 -> p70S6K1 {active}
Catalysed by: mTORC1 complex {active}
Where:
  p70S6K1: any of RPS6KB1
Followed by: step 328

Step 328. State transition
Equation: RPS6 -> RPS6 {active}
Catalysed by: p70S6K1 {active}
Where:
  RPS6: any of RPS6
Followed by: Protein synthesis

Step 329. Dissociation
Equation: 4E-BP1/EIF4E complex -> 4E-BP1 + EIF4E {active}
Catalysed by: mTORC1 complex {active}
Where:
  4E-BP1/EIF4E complex = complex of 4E-BP1 {active}, EIF4E
  4E-BP1: any of EIF4EBP1
  EIF4E: any of EIF4E
Followed by: step 330, Protein synthesis

Step 330. Translation
Product: ODC1 {active}
Template: ODC1 (RNA)
Regulated by: EIF4E {active}
Where:
  ODC1: any of ODC1

Step 331. State transition
Equation: Signal-pre-pro CCK -> Pre-pro CCK @ ER
Catalysed by: Signalase
Where:
  Signal-pre-pro CCK: any of CCK
  Pre-pro CCK @ ER: any of CCK
Followed by: step 332

Step 332. State transition
Equation: Pre-pro CCK @ ER -> Pro CCK @ TGN
Catalysed by: Protein tyrosine sulfotransferase
Where:
  Pro CCK @ TGN: any of CCK
  Protein tyrosine sulfotransferase: any of TPST1
Followed by: step 333

Step 333. State transition
Equation: Pro CCK @ TGN -> Pro-CCK @ secretory granule
Catalysed by: Prohormone convertase
Where:
  Pro-CCK @ secretory granule: any of CCK
Followed by: step 334

Step 334. State transition
Equation: Pro-CCK @ secretory granule -> CCK-GRR
Catalysed by: Prohormone convertase
Where:
  CCK-GRR: any of CCK
Followed by: step 335

Step 335. State transition
Equation: CCK-GRR -> CCK-G
Catalysed by: Carboxypeptidase E
Where:
  CCK-G: any of CCK
  Carboxypeptidase E: any of CPE
Followed by: step 336

Step 336. State transition
Equation: CCK-G -> CCK {active}
Catalysed by: Amidating enzyme
Where:
  CCK: any of CCK

Step 337. State transition
Equation: PI3,4,5-P3 -> PI4,5-P2
Catalysed by: PTEN
Where:
  PTEN: any of PTEN
Followed by: step 338

Step 338. State transition
Equation: PI4,5-P2 -> PI3,4,5-P3
Catalysed by: IRS1 / PI3K association
Where:
  IRS1 / PI3K association = complex of IRS1, PI3K Class I {active}
  IRS1: any of IRS1
  PI3K Class I {active} = complex of p110, p85
  p110: any of PIK3CB
  p85: any of PIK3R1
Followed by: step 354, step 337, step 339

Step 339. Heterodimer association
Equation: AKT1 + PI3,4,5-P3 -> AKT1-PIP3 {form 2}
Where:
  AKT1-PIP3 {form 2} = complex of AKT1, PI3,4,5-P3
Followed by: step 340

Step 340. State transition
Equation: AKT1-PIP3 {form 2} -> AKT1-PIP3 {form 2}
Catalysed by: mTORC2 complex {active}
Followed by: step 355

Step 341. Heterodimer association
Equation: Ca2+ + CaM -> Ca_CaM {active, form 2}
Where:
  CaM: any of CALM1
  Ca_CaM {active, form 2} = complex of Ca2+, CaM
Followed by: step 346, step 342

Step 342. Heterodimer association
Equation: CaN {active} + Ca_CaM {active, form 2} -> Ca_CaM {active, form 1}
Where:
  CaN: any of PPP3CA
  Ca_CaM {active, form 1} = complex of Ca2+, CaM, CaN
Followed by: step 343

Step 343. State transition
Equation: NFAT1 -> NFAT1 {active}
Catalysed by: Ca_CaM {active, form 1}
Where:
  NFAT1: any of NFATC2
Followed by: step 344, step 345

Step 344. State transition
Equation: NFAT1 {active} -> NFAT1
Followed by: step 343

Step 345. Transport
Equation: NFAT1 {active} -> NFAT1 {active}

Step 346. State transition
Equation: CaMKIV -> CaMKIV {active}
Catalysed by: Ca_CaM {active, form 2} | CaMKK {active}
Where:
  CaMKIV: any of CAMK4
  CaMKK: any of CAMKK1
Followed by: Pancreatic enzyme secretion

Step 347. State transition
Equation: BAX -> 2 BAX {active}
Where:
  BAX: any of BAX
  BAX {active} (as a complex) = complex of BAX {active}
Followed by: step 350, step 351, step 352, step 348

Step 348. Transport
Equation: Cytochrome C -> Cytochrome C
Catalysed by: BAX {active} | BAD/BCL2L1 heterodimer {active} | BAD/BCL2 heterodimer {active}
Inhibitors (-): BCL2 {active} | BCL2L1 {active}
Where:
  BCL2: any of BCL2
  BCL2L1: any of BCL2L1
  BAD/BCL2L1 heterodimer {active} = complex of BAD, BCL2L1
  BAD: any of BAD
  BAD/BCL2 heterodimer {active} = complex of BCL2, BAD
Followed by: step 349

Step 349. State transition
Equation: Pro-caspase-3 -> Caspase-3 {active}
Catalysed by: Cytochrome C
Where:
  Pro-caspase-3: any of CASP3
  Caspase-3: any of CASP3
Followed by: Apoptosis

Step 350. Heterodimer association
Equation: BCL2 {active} + 2 BAX {active} -> BAX/BCL2 heterodimer
Catalysed by: PAK1 {active}
Where:
  BAX/BCL2 heterodimer = complex of 2 BAX, BCL2 {active}
  BAX (as a complex) = complex of BAX

Step 351. Heterodimer association
Equation: 2 BAX {active} + MCL1 {active} -> BAX/MCL1 heterodimer
Where:
  BAX/MCL1 heterodimer = complex of MCL1 {active}, 2 BAX

Step 352. Heterodimer association
Equation: 2 BAX {active} + BCL2L1 {active} -> BAX/BCL2L1 heterodimer
Catalysed by: PAK1 {active}
Where:
  BAX/BCL2L1 heterodimer = complex of 2 BAX, BCL2L1 {active}

Step 353. State transition
Equation: PDPK1 -> PDPK1
Catalysed by: PDPK1
Where:
  PDPK1: any of PDPK1
Followed by: step 354

Step 354. Heterodimer association
Equation: PDPK1 + PI3,4,5-P3 -> PDK1-PIP3
Where:
  PDK1-PIP3 = complex of PDPK1 {active}, PI3,4,5-P3
Followed by: step 355

Step 355. State transition
Equation: AKT1-PIP3 {form 2} -> AKT1-PIP3 {form 1}
Catalysed by: PDK1-PIP3

Step 356. State transition
Equation: NADP -> NAADP
Catalysed by: CD38 {active}
Where:
  CD38: any of CD38
Followed by: step 357

Step 357. State transition
Equation: TPC1/2 -> TPC1/2 {active}
Positive regulators: NAADP
Where:
  TPC1/2: any of TPCN2, TPCN1
Followed by: step 358

Step 358. State transition
Equation: Ca2+ -> Ca2+
Catalysed by: TPC1/2 {active}

Step 359. State transition
Equation: CCK {active} -> CCK-58 {active}
Where:
  CCK-58: any of CCK
Followed by: step 360

Step 360. Known transition omitted
Equation: CCK-58 {active} -> CCK {active}

Step 361. State transition
Equation: CCK {active} -> CCK-83 {active}
Where:
  CCK-83: any of CCK
Followed by: step 362

Step 362. Known transition omitted
Equation: CCK-83 {active} -> CCK {active}

Step 363. State transition
Equation: CCK {active} -> CCK-33 {active}
Where:
  CCK-33: any of CCK
Followed by: step 364

Step 364. Known transition omitted
Equation: CCK-33 {active} -> CCK {active}

Step 365. State transition
Equation: CCK {active} -> CCK-22 {active}
Where:
  CCK-22: any of CCK
Followed by: step 366

Step 366. Known transition omitted
Equation: CCK-22 {active} -> CCK {active}

Step 367. State transition
Equation: FOXO1 {active} -> FOXO1
Catalysed by: AKT1-PIP3 {form 1}
Where:
  FOXO1: any of FOXO1
Followed by: step 368

Step 368. Transport
Equation: FOXO1 -> FOXO1

Step 369. State transition
Equation: CCK {active} -> CCK-8 {active}
Where:
  CCK-8: any of CCK
Followed by: step 370

Step 370. Known transition omitted
Equation: CCK-8 {active} -> CCK {active}

Step 371. State transition
Equation: FOXO3 {active} -> FOXO3
Catalysed by: AKT1-PIP3 {form 1}
Where:
  FOXO3: any of FOXO3
Followed by: step 372

Step 372. Transport
Equation: FOXO3 -> FOXO3

Step 373. Known transition omitted
Equation: MEF2D {active} -> MEF2 {active}
Where:
  MEF2D: any of MEF2D
  MEF2: any of MEF2D

Step 374. Known transition omitted
Equation: MEF2C {active} -> MEF2 {active}
Where:
  MEF2C: any of MEF2C

Step 375. Known transition omitted
Equation: MEF2B {active} -> MEF2 {active}
Where:
  MEF2B: any of MEF2B

Step 376. State transition
Equation: SHC -> SHC3

Step 377. State transition
Equation: SHC -> SHC2

Step 378. Transcription
Product: NR4A1 (RNA)
Template: NR4A1 (DNA)
Inhibitors (-): HDAC7
Where:
  NR4A1 (DNA): genes of PANTHER subfamilies PTHR24085:SF1
  HDAC7: any of HDAC7

Genes (175): ACAT1, ADCY1, AKAP1, AKT1, AKT1S1, AP2M1, ARAF, ARHGAP4, ARHGEF28, ARRB2, ATF2, BAD, BAX, BCAR1, BCL2, BCL2L1, BRAF, CALCA, CALM1, CAMK4, CAMKK1, CASP3, CCK, CCKBR, CCND1, CD38, CDC42, CDH1, CETP, CHGA, CLU, CNKSR1, COX2, CPE, CREB1, CREM, CRK, CSK, CSNK1A1, CSNK1D, CSNK1E, CTNNB1, CXCL1, CXCL2, CXCL8, DNM1, E-cadherin, EGR1, EIF4E, EIF4EBP1, ELAVL1, ELK1, ELK4, FOS, FOXO1, FOXO3, GAST, GCG, GNB1, GNG2, GRB2, GSK3B, GUCY2D, HBEGF, HDAC7, HDC, HSPB1, HuR, IER3, IEX1, IL8, IRS1, ITGAV, ITGB1, ITPR1, JAK2, JUN, KLF4, LYN, MAP2K1, MAP2K2, MAP2K4, MAP2K5, MAP2K6, MAP3K11, MAP3K14, MAPK1, MAPK10, MAPK14, MAPK3, MAPK7, MAPK8, MAPK9, MCL1, MEF2B, MEF2C, MEF2D, MEN1, MMP3, MMP7, MMP9, MOB1, MYC, NFATC2, NFKBIA, NOS1, NR2C2, NR4A1, ODC1, PAI1, PAI2, PAK1, PDE1A, PDPK1, PIK3CB, PIK3R1, PLA2G4A, PLAU, PLCG1, PPARG, PPP3CA, PRKACA, PRKACB, PRKACG, PRKCA, PRKCB, PRKCD, PRKCE, PRKCH, PRKCQ, PRKD1, PRKD2, PRKG1, PTEN, PTGS2, PTK2, PTK2B, PTPN11, PXN, RAC1, RAF1, REG1A, RGS2, RHEB, RHOA, ROCK1, RPS6, RPS6KA1, RPS6KA3, RPS6KB1, RYR1, RYR2, RYR3, SHC1, SLC18A2, SNAI1, SOS1, SP1, SP3, SRC, SRF, STAT3, TAC1, TACR1, TCF4, TFF1, TFF2, TPCN1, TPCN2, TPST1, TRAF6, VMAT2, YES1, YWHAB, uPA

Name of the pathway: Gastrin_CCK2R_240212
PANTHER Pathway P06959

Outcomes:
- Adhesion: regulated by: ITGB1
- Adhesion: regulated by: ITGAV
- Anti-apoptosis: regulated by: BIRC3 (DNA)
- Anti-apoptosis: regulated by: BIRC2 (DNA)
- Anti-apoptosis: regulated by: CLU
- Apoptosis: regulated by: Caspase-3 {active}
- Cell growth and proliferation: regulated by: CCND1 (RNA)
- Cell growth and proliferation: regulated by: CETP {active}
- Gastric mucosa differentiation: regulated by: CHGA (RNA)
- Gastric mucosa differentiation: regulated by: REG1A (RNA)
- Gastric mucosa differentiation: regulated by: HDC (RNA)
- Gastric mucosa differentiation: regulated by: TFF2 (RNA)
- Gastric mucosa differentiation: regulated by: TFF1 (RNA)
- Gastric mucosa differentiation: regulated by: VMAT2
- Inflammatory response: regulated by: IL8
- Inflammatory response: regulated by: COX2
- Inflammatory response: regulated by: PAI2 (RNA)
- Migration: regulated by: FAK2-SRC complex
- Migration: regulated by: PI3K Class I
- Migration: regulated by: MMP7 (RNA)
- Migration: regulated by: CAS-CRK complex
- Migration: regulated by: MMP9 (RNA)
- Migration: regulated by: Paxillin {active}
- Migration: regulated by: FAK1-SRC complex
- Migration: regulated by: STAT3 {active}
- Migration: regulated by: PAI1 (RNA)
- Migration: regulated by: JAK2 {active}
- Pancreatic enzyme secretion: regulated by: CaMKIV {active}
- Proliferation: regulated by: FAK2-SRC complex
- Protein synthesis: regulated by: RPS6 {active}
- Protein synthesis: regulated by: EIF4E {active}
- Regeneration hypoplasia: regulated by: NO
- Survival: regulated by: FAK2-SRC complex